Candidate Homo sapiens genes, from OCR of the figure and alias matching: AZIN2

Caption: The classical isopropanol synthesis pathway. Abbreviations used here are as follows: atoB acetyl-CoA acyltransferase encoding gene,; atoDA acetoacetyl-CoA acyltransferase encoding gene, ADC acetoacetic decarboxylase encoding gene, SADH secondary ethanol dehydrogenase encoding gene
Paper: Knockout of acetoacetate degradation pathway gene atoDA enhances the toxicity tolerance of Escherichia coli to isopropanol and acetone. Jia Zhou, et al. 3 Biotech. 2019 Sep;9(9):343. PMC6708516, F1
Pathway figure: Classical isopropanol synthesis pathway
